# Salivary
Organism: Homo sapiens
Source: UniProt tissue, tissue

Members (8):
- APOL6, ATP2C2, CLCA4, GIMAP7, KLK15, OBP2A, PIP, ZNF71